Pathway: lipoprotein biosynthesis (signal peptide cleavage)
Organism: Escherichia coli (strain ATCC 8739 / DSM 1576 / NBRC 3972 / NCIMB 8545 / WDCM 00012 / Crooks)

Class: Protein modification

Member: Lipoprotein signal peptidase, gene lspA (EcolC_3628), UniProt B1IRE8, EC 3.4.23.36
  Release of signal peptides from bacterial membrane prolipoproteins. Hydrolyzes -Xaa-Yaa-Zaa-|-(S,diacylglyceryl)Cys-, in which Xaa is hydrophobic (preferably Leu), and Yaa (Ala or Ser) and Zaa (Gly or Ala) have small, neutral side chains.
  Location: Cell inner membrane; Multi-pass membrane protein
  Evidence for the pathway: by sequence model
